Organism: Homo sapiens
Cofactors: Magnesium
EC: 2.4.1.-; 2.4.1.274

Reactions catalysed:
Lactosylceramide (d18:1/18:0) + Uridine 5'-diphosphate <= Glucosylceramide (d18:1/18:0) + Uridine diphosphate glucose

Function:
Required for the biosynthesis of glycosphingolipids.

Enzyme or complex: Beta-1,4-galactosyltransferase 6 (B4GALT6, UniProt Q9UBX8)